# DNA damage-inducible protein
KEGG ortholog K11885
Symbol: DDI
EC: 3.4.23.-

[Functional classification]
- KEGG Orthology (KO) > Brite Hierarchies > Protein families: genetic information processing > Proteasome
- Proteasome > Eukaryotic proteasome > Proteasome interacting proteins (PIPs) > UBL-UBA shuttle proteins

[Genes in model organisms]
- Homo sapiens (human): DDI1, DDI2
- Mus musculus (house mouse): Ddi2, Ddi1
- Drosophila melanogaster (fruit fly): rngo
- Caenorhabditis elegans (nematode): ddi-1
- Saccharomyces cerevisiae (budding yeast): DDI1
- Arabidopsis thaliana (thale cress): DDI1
- Rattus norvegicus (rat): Ddi1
- Danio rerio (zebrafish): ddi2
- Schizosaccharomyces pombe (fission yeast): mud1
- Oryza sativa japonica (Japanese rice): 4328632

[References]
- Ivantsiv Y et al. Unique role for the UbL-UbA protein Ddi1 in turnover of SCFUfo1 complexes. Mol Cell Biol 26:1579-88 (2006) PMID:16478980
